A KEGG ortholog group

This ortholog is kelch repeat and BTB domain-containing protein 2.
KEGG ortholog K10470
Symbol: KBTBD2

## Genes in model organisms
* Homo sapiens (human): KBTBD2
* Mus musculus (house mouse): Kbtbd2
* Rattus norvegicus (rat): Kbtbd2
